Left side:
- deoxycholoyl-CoA [deoxycholoyl-CoA(4−)]: CHEBI:58810; formula C45H70N7O19P3S, charge -4; SMILES C[C@H](CCC(=O)SCCNC(=O)CCNC(=O)[C@H](O)C(C)(C)COP(=O)([O-])OP(=O)([O-])OC[C@H]1O[C@@H](n2cnc3c(N)ncnc32)[C@H](O)[C@@H]1OP(=O)([O-])[O-])[C@H]1CC[C@H]2[C@@H]3CC[C@@H]4C[C@H](O)CC[C@]4(C)[C@H]3C[C@H](O)[C@]12C
- ursodeoxycholate: CHEBI:78604; formula C24H39O4, charge -1; SMILES C[C@H](CCC(=O)[O-])[C@H]1CC[C@H]2[C@@H]3[C@@H](O)C[C@@H]4C[C@H](O)CC[C@]4(C)[C@H]3CC[C@]12C
Right side:
- ursodeoxycholoyl-CoA [ursodeoxycholoyl-CoA(4−)]: CHEBI:137679; formula C45H70N7O19P3S, charge -4; SMILES C[C@H](CCC(=O)SCCNC(=O)CCNC(=O)[C@H](O)C(C)(C)COP(=O)([O-])OP(=O)([O-])OC[C@H]1O[C@@H](n2cnc3c(N)ncnc32)[C@H](O)[C@@H]1OP(=O)([O-])[O-])[C@H]1CC[C@H]2[C@@H]3[C@@H](O)C[C@@H]4C[C@H](O)CC[C@]4(C)[C@H]3CC[C@]12C
- deoxycholate: CHEBI:23614; formula C24H39O4, charge -1; SMILES C[C@H](CCC(=O)[O-])[C@H]1CC[C@H]2[C@@H]3CC[C@@H]4C[C@H](O)CC[C@]4(C)[C@H]3C[C@H](O)[C@]12C
Reaction SMILES (left to right): [H][C@]12CC[C@]3([H])[C@]([H])(C[C@H](O)[C@@]4(C)[C@@]3([H])CC[C@]4([H])[C@]([H])(C)CCC(=O)SCCNC(=O)CCNC(=O)[C@H](O)C(C)(C)COP(=O)([O-])OP(=O)([O-])OC[C@H]3O[C@@H](N4C=NC5=C4N=CN=C5N)[C@H](O)[C@@H]3OP(=O)([O-])[O-])[C@@]1(C)CC[C@@H](O)C2.[H][C@@]12C[C@H](O)CC[C@]1(C)[C@@]1([H])CC[C@@]3(C)[C@@]([H])(CC[C@]3([H])[C@H](C)CCC(=O)[O-])[C@]1([H])[C@@H](O)C2>>[H][C@@]12C[C@H](O)CC[C@]1(C)[C@@]1([H])CC[C@]3(C)[C@@]([H])([C@]([H])(C)CCC(=O)SCCNC(=O)CCNC(=O)[C@H](O)C(C)(C)COP(=O)([O-])OP(=O)([O-])OC[C@H]4O[C@@H](N5C=NC6=C5N=CN=C6N)[C@H](O)[C@@H]4OP(=O)([O-])[O-])CC[C@@]3([H])[C@]1([H])[C@@H](O)C2.[H][C@]12CC[C@]3([H])[C@]([H])(C[C@H](O)[C@@]4(C)[C@@]3([H])CC[C@]4([H])[C@H](C)CCC(=O)[O-])[C@@]1(C)CC[C@@H](O)C2
Status: approved, chemically balanced.

Enzymes curated in Swiss-Prot (2 proteins, 1 organisms):
- Clostridium scindens (strain JCM 10418 / VPI 12708): baiK, Bile acid CoA-transferase BaiK (B4YST4; physiological direction left-to-right; experimental; PMID:22021638); baiF, Bile acid CoA-transferase BaiF (P19413; physiological direction left-to-right; experimental; PMID:22021638)

Literature: PMID:22021638

These participants make up RHEA:53796: deoxycholoyl-CoA + ursodeoxycholate = ursodeoxycholoyl-CoA + deoxycholate
